EC 2.6.1.57: aromatic-amino-acid transaminase (BRENDA) (part 4 of 4)
Reaction: an aromatic amino acid + 2-oxoglutarate = an aromatic oxo acid + L-glutamate

pH optimum:
- 6.2 (L-glutamate, aromatic aminotransferase AT-1); Pseudomonas aeruginosa [Whitaker 1982]
- 7 (L-Phe, L-Tyr, L-Asp or L-Glu as substrate, aromatic aminotransferase AT-2); Pseudomonas aeruginosa [Whitaker 1982]
- 7.2-7.6 (phenylalanine); Escherichia coli [Powell 1978]
- 7.3; Bacillus subtilis [Weigent 1976]
- 7.3 (phenylalanine); Rhizobium leguminosarum [Perez-Galdona 1992]
- 7.4; Aspergillus fumigatus [Dindo 2018]
- 7.5 (assay at); Methanococcus aeolicus [Xing 1974]
- 7.5 (tryptophan); Escherichia coli [Mavrides 1975, Mavrides 1987]
- 7.6; Brevibacillus brevis [Kanda 1987]
- 7.6 (L-Asp, aromatic aminotransferase AT-1); Pseudomonas aeruginosa [Whitaker 1982]
- 7.8-9 (strain CB 6); Flavobacterium sp. [Beschle 1982]
- 7.9 (histidine); Rhizobium leguminosarum [Perez-Galdona 1992]
- 8; Candida albicans [Rzad 2015]
- 8 (with L-phenylalanine and L-tyrosine as substrates); Azospirillum brasilense [Soto-Urzua 1996]
- 8 (with phenylalanine); Escherichia coli, Rattus norvegicus [Mavrides 1975, Mavrides 1987, Noguchi 1987]
- 8 (with tryptophan); Klebsiella aerogenes [Paris 1981]
- 8 (with tyrosine); Escherichia coli [Mavrides 1975, Mavrides 1987]
- 8.4 (L-Phe or L-Tyr, aromatic aminotransferase AT-1); Pseudomonas aeruginosa [Whitaker 1982]
- 8.4-9 (strain CB 60); Flavobacterium sp. [Beschle 1982]
- 8.5 (with L-tryptophan and its derivatives as substrates); Azospirillum brasilense [Soto-Urzua 1996]
- 8.5-9 (phenylalanine); Brevibacterium linens [Lee 1985]
- 8.7 (tryptophan); Rhizobium leguminosarum [Perez-Galdona 1992]
- 9; Rosa hybrid cultivar [Hirata 2012]

pH range:
- 5-10 (50% of maximal activity at pH 6.0 and pH 9.5); Azospirillum brasilense [Soto-Urzua 1996]
- 6-10 (approx. 25% of maximal activity at pH 10.0, tryptophan); Escherichia coli [Mavrides 1975]
- 6-10 (approx. 40% of maximal activity at pH 6.0, tryptophan); Escherichia coli [Mavrides 1975]
- 6-10 (approx. 50% of maximal activity at pH 6.0); Flavobacterium sp. [Beschle 1982]
- 6-10 (approx. 60% of maximal activity at pH 10.0); Flavobacterium sp. [Beschle 1982]
- 6-9.5 (approx. 45% of maximal activity at pH 6.0,: approx. 60% of maximal activity at pH 9.5, phenylalanine); Escherichia coli [Mavrides 1975]
- 6-9.6 (approx. 50% of maximal activity at pH 6.0 and pH 9.6); Klebsiella aerogenes [Paris 1981]
- 6.5-10 (approx. 45% of maximal activity at pH 6.5, approx. 50% of maximal activity at pH 10); Brevibacterium linens [Lee 1985]
- 7-9.5 (approx. 30% of maximal activity at pH 7.0 and pH 9.5); Flavobacterium sp. [Beschle 1982]

Temperature optimum:
- temperature optimum seems to be above 95°C; Pyrococcus furiosus [Andreotti 1994]
- 25 °C; Aspergillus fumigatus [Dindo 2018]
- 35 °C; Rhizobium leguminosarum [Perez-Galdona 1992]
- 37 °C (assay at); Escherichia coli, Rattus norvegicus, Methanococcus aeolicus [Mavrides 1975, Noguchi 1987, Nakamura 1973, Xing 1974]
- 37-40 °C (at pH 8.5); Brevibacterium linens [Lee 1985]
- 40 °C; Paracoccus denitrificans [Andreessen 2017]
- 40 °C (strain CB 60); Flavobacterium sp. [Beschle 1982]
- 45 °C; Rosa hybrid cultivar [Hirata 2012]
- 57.5 °C (strain CB 6); Flavobacterium sp. [Beschle 1982]
- 60 °C; Bacillus sp. (in: Bacteria) [Cho 2006b]
- 90 °C; Pyrococcus horikoshii [Matsui 2000]
- 95 °C; Pyrococcus furiosus [Andreotti 1995]
- 95-100 °C; Thermococcus litoralis [Andreotti 1994]

Temperature range:
- 30-105 °C (virtually inactive at 30°C, approx. 50% of maximal ArAT-I activity at 70°C, approx. 50% of ArAT-II activity at 80°C, isoenzymes ArAT-I and II); Thermococcus litoralis [Andreotti 1994]
- 30-95 °C (extremely thermostable aromatic aminotransferase from hyperthermophilic archaeon, very low activity at 30°C, approx. 50% of maximal activity at 65°C); Pyrococcus furiosus [Andreotti 1994]
- 37-80 °C (37°C: about 35% of maximal activity, 50°C: about 90% of maximal activity, 80°C: about 50% of maximal activity); Bacillus sp. (in: Bacteria) [Cho 2006b]

pI:
- 5.4 (calculated from amino acid sequence); Shimwellia blattae [Andreessen 2017]
- 5.5 (calculated from amino acid sequence); Paracoccus denitrificans [Andreessen 2017]
- 6.3; Rosa hybrid cultivar [Hirata 2012]
- 6.3 (calculated from amino acid sequence); Cupriavidus necator [Andreessen 2017]

pH stability:
- 4-11 (no loss of activity after 24 h at 25°C); Pyrococcus horikoshii [Matsui 2000]

Thermal stability:
- 2-oxoglutarate or pyridoxal 5'-phosphate stabilize against heat inactivation; Flavobacterium sp., Bacillus subtilis [Beschle 1982, Weigent 1976]
- pyridoxal 5'-phosphate and 2-ketoglutarate stabilize the enzyme at extreme temperatures; Pyrococcus furiosus [Andreotti 1995]
- 110 °C (half-life at pH 6.5: 30 min); Pyrococcus horikoshii [Matsui 2000]
- 37 °C (half-life: 28 h); Bacillus sp. (in: Bacteria) [Cho 2006b]
- 55 °C (10 min, 35% loss of activity); Klebsiella aerogenes [Paris 1981]
- 55 °C (10 min, 90% loss of activity without stabilizing agent, 10% loss of activity in the presence of 0.6 mM pyridoxal 5'-phosphate and 1 mM 2-oxoglutarate); Bacillus subtilis [Weigent 1976]
- 55 °C (10 min, less than 10% of original activity towards tyrosine and phenylalanine); Escherichia coli [Mavrides 1975]
- 55 °C (5% loss of activity after 5 min in the presence of 0.2 mM pyridoxal 5'-phosphate and 2 mM 2-oxoglutarate, 60% loss of activity in the absence of cofactor and substrate after 5 min, more than 90% after 10 min); Escherichia coli [Mavrides 1987]
- 55 °C (7 min, stable, isoenzymes A and B2); Bacillus subtilis [Mavrides 1978]
- 55 °C (approx. 30% and 27% loss of activity after 10 min with L-tyrosine and L-phenylalanine, respectively, as subtrates); Rattus norvegicus [Noguchi 1987]
- 55 °C (strain CB 60, complete inactivation after 8 min, 28% and 8% activity remain after 8 min in the presence of 2-oxoglutarate, strain CB 6, 68% loss of activity after 32 min, 35% and 22% loss of activity after 32 min in the presence of pyridoxal 5'-phosphate and 2-oxoglutarate respectively); Flavobacterium sp. [Beschle 1982]
- 60 °C (half-life: 12 h); Bacillus sp. (in: Bacteria) [Cho 2006b]
- 60 °C (inactivated at, aromatic aminotransferase AT-1 loses activity much more precipitously than does aromatic aminotransferase AT-2); Pseudomonas aeruginosa [Whitaker 1982]
- 70 °C (half-life: 4.2 h); Bacillus sp. (in: Bacteria) [Cho 2006b]
- 80 °C (half-life: 1.1 h); Bacillus sp. (in: Bacteria) [Cho 2006b]
- 80 °C (holoenzyme, i.e. enzyme in its pyridoxal form, approx. 20% loss of phenylalanine transaminase activity after 6 h, apoenzyme, 70% loss of activity, complete protection of holoenzyme in the presence of pyridoxamine 5'-phosphate and 2-oxoglutarate); Pyrococcus furiosus [Andreotti 1994]
- 80 °C (irreversible denaturation of the pure enzyme is not apparent after 6 h in the presence of pyridoxal 5'-phosphate and 2-ketoglutarate. The apoenzyme (lacking pyridoxal 5'-phosphate) loses 70% of its activity (measured after reconstitution) after 6 h); Pyrococcus furiosus [Andreotti 1995]
- 95 °C (59% and 27% loss of activity after 13 h in the presence of pyridoxamine 5'-phosphate or 2-oxoglutarate); Pyrococcus furiosus [Andreotti 1994]
- 95 °C (half-life: 16 h in the presence of pyridoxal 5'-phosphate and 2-ketoglutarate, 12 h if cofactor and substrate are not added); Pyrococcus furiosus [Andreotti 1995]
- 95 °C (no loss of activity after 30 min at pH 6.5); Pyrococcus horikoshii [Matsui 2000]

Stability:
- 10% glycerol and 0.0001 mM pyridoxal 5'-phosphate stabilize; Azospirillum brasilense [Soto-Urzua 1996]
- 2-oxoglutarate or pyridoxal 5'-phosphate stabilizes against heat inactivation; Flavobacterium sp., Bacillus subtilis [Beschle 1982, Weigent 1976]
- aromatic aminotransferase AT-1 is unstable to freeze-thaw treatment. With a single freeze-thaw cycle the enzyme loses about 50% of its original activity. Additional freeze-thaw treatments completely inactivate AT-1; Pseudomonas aeruginosa [Whitaker 1982]
- aromatic aminotransferase AT-2 is stable to repeated freeze-thaw treatments; Pseudomonas aeruginosa [Whitaker 1982]
- inactivated by freezing; Escherichia coli [Powell 1978]
- stable to freezing and thawing; Bacillus subtilis [Weigent 1976]
- stable to freezing and thawing in phosphate buffers supplemented with pyridoxal phosphate, 2-oxoglutarate, dithiothreitol and EDTA; Escherichia coli [Mavrides 1987]

Storage:
- -20°C, 50 mM potassium phosphate buffer, pH 7.5, 10% glycerol, 10 mM DTT, 0.1 mM pyridoxal phosphate, at least 3 months, no loss of activity; Brevibacillus brevis [Kanda 1987]
- -20°C, at least 3 weeks, no loss of activity; Rattus norvegicus [Noguchi 1987]
- -25°C, protein concentration: 0.03-0.2 mg/ml, potassium phosphate pH 7.0, 1 mM EDTA, 1 mM dithiothreitol, 2 mM 2-oxoglutarate and 0.2 mM pyridoxal 5'-phosphate, several months, no loss of activity; Escherichia coli [Mavrides 1987]
- 0-4°C, 2 weeks, little loss of activity; Rattus norvegicus [Noguchi 1987]
- 0°C, 1 month, 15% loss of activity; Bacillus subtilis [Weigent 1976]
- 4°C, 100 mM potassium phosphate buffer, pH 7.5, 0.002% NaN3, at least 6 months, no loss of activity; Brevibacterium linens [Lee 1985]
- 4°C, glycerol, 10% stabilizes during storage; Klebsiella aerogenes [Paris 1981]

Oxidation stability:
- exposure to 02 does not affect enzyme activity; Pyrococcus furiosus [Andreotti 1995]

Crystal structure:
- ARO9 by hanging drop vapour diffusion method, X-ray diffraction structure determination and analysis at 2.6 A resolution; Saccharomyces cerevisiae [Chen 2009]
- crystal structure of unliganded pdAroAT, pdAroAT in a complex with maleate and 3-phenylpropionate at 2.33 A, 2.5 A and 2.3 A resolution; Paracoccus denitrificans [Okamoto 1998]
- hanging drop vapor diffusion, an equi-volume of 3 M 1,6-hexanediol solution at pH 7.5, 100 mM HEPES buffer, containing 10 mM MgCl2 is added to a protein solution containing 1.6% AeATPh and 0.02 mM pyridoxal 5'-phosphate, a droplet of the solution is equilibrated with 1 ml of 3 M 1,6-hexane-di-ol solution, crystals are grown at room temperature for 1 week, crystal structure of the native enzyme 2.1 a resolution, heavy atom derivatives diffract to 3.0 A resolution; Pyrococcus horikoshii [Matsui 2000]
- hanging-drop vapor diffusion method at 20°C using 3 M 1,6-hexanediol, 100 mM HEPES (pH 7.5), and 10 mM MgCl2 as the precipitant solution. The crystal structure of the ligand-free enzyme is analyzed at a resolution of 1.8 A; Pyrococcus horikoshii [Ura 2001]
- purified recombinant enzyme, hanging drop vapor diffusion method, mixing of 0.001 ml of 18.0 mg/ml protein in 25 mM Tris-HCl, pH 7.0, with 0.001 ml of reservoir solution containing 0.2 M potassium chloride, pH 7.0, and 20% w/v PEG 3550, and equilibration against 0.02 ml reservoir, X-ray diffraction structrue determination and analysis at 2.2 A resolution, molecular replacement method using the crystal structure of AroAT from Pyrococcus horikoshii strain OT3 (PDB ID 1dju) as initial search model, modeling; Streptococcus mutans [Cong 2019]
- tertiary structures of pdAroAT complexed with nine kind of inhibitors: 3-indolebutyric acid, 4-phenylbutyric acid, 5-phenylvaleric acid, 4-(2-thienyl)butyric acid, cyclohexanepropionic acid, 4-amminohydrocinnamic acid, 3-(p-tolyl)-propionic acid and 3-(3,4-dimethoxyphenyl)propionic acid, crystals of the maleate complex of pdAroAT are made by the micro-seeding method using 24% poly(ethylene)glycol 4000, 200 mM sodium maleate, pH 5.7 and 5 mM MgCl2 as precipitating buffer, cocrystallized inhibitor maleate is replaced by soaking the crystals in 24% poly(ethylene)glycol 4000, 100 mM sodium citrate, pH 5.7 containing 100 mM inhibitor for 10 h; Paracoccus denitrificans [Okamoto 1999]

Cloning:
- expressed in Escherichia coli BL21(DE3) cells; Cupriavidus necator, Shimwellia blattae, Paracoccus denitrificans, Escherichia coli [Andreessen 2017]
- expression in Escherichia coli; Paracoccus denitrificans, Pyrococcus horikoshii, Enterobacter sp., Rosa hybrid cultivar, Candida albicans [Oue 1997, Matsui 2000, Cho 2003, Cho 2006a, Fadnavis 2006, Hirata 2012, Rzad 2015]
- expression of AroAT II in Escherichia coli; Pyrococcus furiosus [Ward 2002]
- gene aro8, recombinant overexpression in Escherichia coli strain Rosetta (DE3) pLysS, subcloning in Escherichia coli strain TOP10F'; Candida albicans [Rzad 2018]
- gene aro9, recombinant overexpression in Escherichia coli strain Rosetta (DE3) pLysS, subcloning in Escherichia coli strain TOP10F'; Candida albicans [Rzad 2018]
- overexpression in Escherichia coli; Escherichia coli [Hayashi 1993]
- recombinant enzyme expression in Escherichia coli strain BL21(DE3); Streptococcus mutans [Cong 2019]
- recombinant expression of C-terminally His6-tagged enzyme in Escherichia coli strain BL21(DE3); Aspergillus fumigatus [Dindo 2018]

Purification:
- 55°C, ammonium sulfate, DE52, phenylalanine-Sepharose, Sephadex G-150; Bacillus subtilis [Weigent 1976]
- ammonium sulfate, 55°C, 5 min, calcium phosphate gel, DEAE-cellulose, isoelectric focusing; Escherichia coli [Mavrides 1987]
- ammonium sulfate, DEAE-Sephacel, hydroxylapatite, Sephadex G-100, phenyl-Sepharose; Azospirillum brasilense [Soto-Urzua 1996]
- ammonium sulfate, gel filtration, anion exchange chromatography, Mono Q, phenyl-Superose; Vigna radiata [Simpson 1997]
- ammonium sulfate, phenyl-Toyopearl, hydroxyapatite, Sephacryl S-200, recombinant enzyme; Paracoccus denitrificans [Oue 1997]
- ammonium sulfate, SAH-Sepharose, hydroxyapatite, pyridoxamine 5'-phosphate-Sepharose; Escherichia coli [Powell 1978]
- DEAE-cellulose, isolation of isoenzymes AAT I, AAT II and AAT III; Candida maltosa [Bode 1984]
- gramicidin S-producing strain, ammonium sulfate, heat treatment, DEAE-Sephadex, hydroxylapatite, pyridoxamine 5'-phosphate-Sepharose, Ultrogel Aca-34; Brevibacillus brevis [Kanda 1987]
- His SpinTrap column chromatography; Cupriavidus necator, Shimwellia blattae, Paracoccus denitrificans, Escherichia coli [Andreessen 2017]
- isoenzymes A and B2; Bacillus subtilis [Mavrides 1978]
- isoenzymes ArAT-I and ArAT-II, Q-Sepharose, DEAE-Sepharose, phenyl-Sepharose, Superdex-200, Mono Q; Thermococcus litoralis [Andreotti 1994]
- isoenzymes AT-I and AT-II; [Brevibacterium] flavum, Corynebacterium glutamicum [Fazel 1979]
- partial; Methanococcus aeolicus [Xing 1974]
- partial purification of enzyme forms ArAT-I and ArAT-II; Methanococcus aeolicus [Xing 1974]
- protamine, ammonium sulfate, DEAE-Sephadex, ultrogel AcA44, hydroxylapatite, isoelectric focusing; Klebsiella aerogenes [Paris 1981]
- Q-Sepharose, ammonium sulfate, phenyl-Sepharose, S-Sepharose; Pyrococcus furiosus [Andreotti 1994]
- recombinant enzyme from Escherichia coli strain BL21(DE3); Streptococcus mutans [Cong 2019]
- recombinant enzyme, 80°C, HiTrap Q, HiLoad superdex 200; Pyrococcus horikoshii [Matsui 2000]
- strain CB 60, ammonium sulfate, DEAE-cellulose, Ultrogel AcA 34, strain CB 6, DEAE-cellulose, Ultrogel AcA 34; Flavobacterium sp. [Beschle 1982]
- Streptomycin sulfate and ammonium sulfate, DEAE-Trisacryl, HA-ultrogel, Sephacryl S-200, partial purification; Brevibacterium linens [Lee 1985]
- vitamin B6-deficient strain, ammonium sulfate, DEAE-cellulose, isoelectric focusing, Sephacryl s-200, hydroxylapatite; Rattus norvegicus [Noguchi 1987]

Application:
- synthesis (asymmetric synthesis of L-homophenylalanine and L-phenylglycine from 2-oxo-4-phenylbutyrate and phenylglyoxylate, respectively, using L-glutamate as an amino donor. AroATBs can be used as a biocatalyst for the synthesis of unnatural L-amino acids by taking advantage of the large solubility difference between substrate and product at higher temperatures to accelerate an equilibrium shift favoring product formation); Bacillus sp. (in: Bacteria) [Cho 2006b]
- synthesis (asymmetric synthesis of the nonproteinogenic amino acids (2S)-2-amino-4-oxo-4-phenylbutyric and (3E,2S)-2-amino-4-phenylbutenoic acid by recombinant Escherichia coli whole cells overexpressing aromatic transaminase from Enterobacter sp. BK2K-1 (AroATEs) in high yields (6878%) and high enantiomeric purity (>99%) using L-aspartic acid as an amino donor); Enterobacter sp. [Fadnavis 2006]
- synthesis (deletion of the Aro8 gene stimulates phenylethanol production when combined with other mutations that deregulate aromatic amino acid biosynthesis, i.e. expression of phenylalanine and tyrosine feedback-insensitive DAHP synthase. The resulting engineered Saccharomyces cerevisiae strain produces more than 3 mM phenylethanol from glucose during growth on a simple synthetic medium); Saccharomyces cerevisiae [Romagnoli 2015]

Names used:
- ARO9 is an aromatic aminotransferase II, that also belongs to a subfamily of enzymes within the aminotransferase subgroup I; Saccharomyces cerevisiae [Chen 2009]
- AAT; Pantoea agglomerans [Sergeeva 2007]
- AAT I-III (i.e. aromatic aminotransferase I, II and III); Candida maltosa [Bode 1984]
- AAT1; Azospirillum brasilense [Soto-Urzua 1996]
- ArAT; Escherichia coli, Lactococcus lactis, Pyrococcus furiosus, Cupriavidus necator, Shimwellia blattae, Paracoccus denitrificans [Iwasaki 1994, Rijnen 1999, Chambellon 2003, Andreotti 1995, Andreessen 2017]
- ArAT-I; Methanococcus aeolicus [Xing 1974]
- ArAT-ITL (i.e. aromatic aminotransferase II from Thermococcus litoralis); Thermococcus litoralis [Andreotti 1994]
- ArATPf; Pyrococcus furiosus [Andreotti 1994]
- ArATPh; Pyrococcus horikoshii [Matsui 2000]
- Aro8; Candida albicans, Saccharomyces cerevisiae [Rzad 2015, Romagnoli 2015, Rzad 2018]
- ARO9; Saccharomyces cerevisiae, Candida albicans [Chen 2009, Rzad 2018]
- AroAT; Streptococcus mutans [Cong 2019]
- AroAT II; Pyrococcus furiosus [Ward 2002]
- AroATEs; Enterobacter sp. [Fadnavis 2006]
- AroH; Aspergillus fumigatus [Dindo 2018]
- aromatic amino acid aminotransferase; Pantoea agglomerans, Pyrococcus horikoshii, Cupriavidus necator, Shimwellia blattae, Paracoccus denitrificans, Escherichia coli [Sergeeva 2007, Ura 2001, Andreessen 2017]
- aromatic amino transferase I; Klebsiella aerogenes [Paris 1981]
- aromatic aminotransferase; Methanococcus aeolicus [Xing 1974]
- aromatic aminotransferase AT-1; Pseudomonas aeruginosa [Whitaker 1982]
- aromatic aminotransferase AT-2; Pseudomonas aeruginosa [Whitaker 1982]
- aromatic aminotransferase II; Saccharomyces cerevisiae [Chen 2009]
- aromatic L-amino acid transaminase; Enterobacter sp. [Cho 2006a]
- aromatic-amino-acid aminotransferase; Streptococcus mutans [Cong 2019]
- aromatic-amino-acid:2-oxoglutarate transaminase (UniProt); Candida albicans [Rzad 2018]
- AT-1; Pseudomonas aeruginosa [Whitaker 1982]
- AT-2; Pseudomonas aeruginosa [Whitaker 1982]
- AT-IA; Brevibacterium linens [Lee 1985]
- At1g80360 (locus name); Arabidopsis thaliana [Pieck 2015]
- bifunctional 2-aminoadipate transaminase/aromatic-amino-acid:2-oxoglutarate transaminase (UniProt); Candida albicans [Rzad 2018]
- CaAro8p; Candida albicans [Rzad 2018]
- CaAro9p; Candida albicans [Rzad 2018]
- CaYer152Cp; Candida albicans [Rzad 2018]
- eAroATEs; Enterobacter sp. [Cho 2006a]
- F5I6.11; Arabidopsis thaliana [Pieck 2015]
- hisC1; Azospirillum brasilense [Castro-Guerrero 2012]
- indole severe sensitive 1; Arabidopsis thaliana [Pieck 2015]
- ISS1; Arabidopsis thaliana [Pieck 2015]
- pdArAT; Paracoccus denitrificans [Oue 1997]
- pdAroAT; Paracoccus denitrificans [Okamoto 1998]
- PH1371; Pyrococcus horikoshii [Ura 2001]
- phhC; Pseudomonas putida [Szkop 2013]
- PjAT; Pyrococcus horikoshii [Ura 2001]
- SmAroAT; Streptococcus mutans [Cong 2019]
- TyrB; Cupriavidus necator, Shimwellia blattae, Paracoccus denitrificans, Escherichia coli [Andreessen 2017]
- TyrB-2; Pseudomonas putida [Szkop 2013]
- VAT1; Arabidopsis thaliana [Pieck 2015]
- Yer152; Candida albicans [Rzad 2015]
- Yer152C; Candida albicans [Rzad 2018]

References:
[Mavrides 1975] Mavrides, C.; Orr, W. Multispecific aspartate and aromatic amino acid aminotransferases in Escherichia coli (1975), J. Biol. Chem., 250, 4128-4133.
[Perez-Galdona 1992] Perez-Galdona, R.; Corzo, J.; Leon-Barrios, M.A.; Gutierrez-Navarro, A.M. Characterization of an aromatic amino acid aminotransferase from Rhizobium leguminosarum biovar trifolii (1992), Biochimie, 74, 539-544.
[Mavrides 1987] Mavrides, C. Transamination of aromatic amino acids in Escherichia coli (1987), Methods Enzymol., 142, 253-267.
[Noguchi 1987] Noguchi, T. Aromatic-amino-acid aminotransferase from small intestine (1987), Methods Enzymol., 142, 267-273.
[Powell 1978] Powell, J.T.; Morrison, J.F. The purification and properties of the aspartate aminotransferase and aromatic-amino-acid aminotransferase from Escherichia coli (1978), Eur. J. Biochem., 87, 391-400.
[Andreotti 1994] Andreotti, G.; Cubellis, M.V.; Nitti, G.; Sannia, G.; Mai, X.; Marino, G.; Adams, M.W.W. Characterization of aromatic aminotransferases from the hyperthermophilic archaeon Thermococcus litoralis (1994), Eur. J. Biochem., 220, 543-549.
[Lee 1985] Lee, C.W.; Desmazeaud, M.J. Partial purification and some properties of an aromatic-amino-acid and an aspartate aminotransferase in Brevibacterium linens 47 (1985), J. Gen. Microbiol., 131, 459-467.
[Kanda 1987] Kanda, M.; Hori, K.; Kurotsu, T.; Miura, S.; Saito, Y. Purification and properties of the aromatic amino acid aminotransferase from gramicidin S-producing Bacillus brevis (1987), J. Biochem., 101, 871-878.
[Hayashi 1993] Hayashi, H.; Inoue, K.; Nagata, T.; Kuramitsu, S.; Kagamiyama, H. Escherichia coli aromatic amino acid aminotransferase: characterization and comparison with aspartate aminotransferase (1993), Biochemistry, 32, 12229-12239.
[Fazel 1979] Fazel, A.M.; Jensen, R.A. Aromatic aminotransferases in coryneform bacteria (1979), J. Bacteriol., 140, 580-587.
[Paris 1981] Paris, C.G.; Magasanik, B. Purification and properties of aromatic amino acid aminotransferase from Klebsiella aerogenes (1981), J. Bacteriol., 145, 266-271.
[Beschle 1982] Beschle, H.G.; Süssmuth, R.; Lingens, F. Properties of aromatic-amino-acid aminotransferases from two chloramphenicol-resistant Flavobacteria (1982), Hoppe-Seyler's Z. Physiol. Chem., 363, 1365-1375.
[Nakamura 1973] Nakamura, J.; Noguchi, T.; Kido, R. Aromatic amino acid transaminase in rat intestine (1973), Biochem. J., 135, 815-818.
[Bode 1984] Bode, R.; Birnbaum, D. Charakterisierung von drei aromatischen Aminotransferasen aus Candida maltosa (1984), Z. Allg. Mikrobiol., 24, 67-75.
[Mavrides 1978] Mavrides, C.; Comberton, M. Aminotransferases for aromatic amino acids and aspartate in Bacillus subtilis (1978), Biochim. Biophys. Acta, 524, 60-67.
[Weigent 1976] Weigent, D.A.; Nester, E.W. Purification and properties of two aromatic aminotransferases in Bacillus subtilis (1976), J. Biol. Chem., 251, 6974-6980.
[Xing 1974] Xing, R.; Whitman, W.B. Characterization of amino acid aminotransferases of Methanococcus aeolicus (1974), J. Bacteriol., 174, 541-548.
[Iwasaki 1994] Iwasaki, M.; Hayashi, H.; Kagamiyama, H. Protonation state of the active-site Schiff base of aromatic amino acid aminotransferase: modulation by binding of ligands and implications for its role in catalysis (1994), J. Biochem., 115, 156-161.
[Soto-Urzua 1996] Soto-Urzua, L.; Xochinua-Corona, Y.G.; Flores-Encarnacion, M.; Baca, B.E. Purification and properties of aromatic amino acid aminotransferases from Azospirillum brasilense UAP 14 strain (1996), Can. J. Microbiol., 42, 294-298.
[Simpson 1997] Simpson, R.M.; Nonhebel, H.M.; Christie, D.L. Partial purification and characterization of an aromatic amino acid aminotransferase from mung bean (1997), Planta, 201, 71-77.
[Oue 1997] Oue, S.; Okamoto, A.; Nakai, Y.; Nakahira, M.; Shibatani, T.; Hayashi, H.; Kagamiyama, H. Paracoccus denitrificans aromatic amino acid aminotransferase: a model enzyme for the study of dual substrate recognition mechanism (1997), J. Biochem., 121, 161-171.
[Okamoto 1998] Okamoto, A.; Nakai, Y.; Hayashi, H.; Hirotsu, K.; Kagamiyama, H. Crystal structures of Paracoccus denitrificans aromatic amino acid aminotransferase: a substrate recognition site constructed by rearrangement of hydrogen bond network (1998), J. Mol. Biol., 280, 443-461.
[Okamoto 1999] Okamoto, A.; Ishii, S.; Hirotsu, K.; Kagamiyama, H. The active site of Paracoccus denitrificans aromatic amino acid aminotransferase has contrary properties: flexibility and rigidity (1999), Biochemistry, 38, 1176-1184.
[Rijnen 1999] Rijnen, L.; Bonneau, S.; Yvon, M. Genetic characterization of the major lactococcal aromatic aminotransferase and its involvement in conversion of amino acids to aroma compounds (1999), Appl. Environ. Microbiol., 65, 4873-4880.
[Matsui 2000] Matsui, I.; Matsui, E.; Sakai, Y.; Kikuchi, H.; Kawarabayasi, Y.; Ura, H.; Kawaguchi, S.I.; Kuramitsu, S.; Harata, K. The molecular structure of hyperthermostable aromatic aminotransferase with novel substrate specificity from Pyrococcus horikoshii (2000), J. Biol. Chem., 275, 4871-4879.
[Ward 2002] Ward, D.E.; De Vos, W.M.; Van der Oost, J. Molecular analysis of the role of two aromatic aminotransferases and a broad-specificity aspartate aminotransferase in the aromatic amino acid metabolism of Pyrococcus furiosus (2002), Archaea, 1, 133-141.
[Cho 2003] Cho, B.K.; Seo, J.H.; Kang, T.W.; Kim, B.G. Asymmetric synthesis of L-homophenylalanine by equilibrium-shift using recombinant aromatic L-amino acid transaminase (2003), Biotechnol. Bioeng., 83, 226-234.
[Chambellon 2003] Chambellon, E.; Yvon, M. CodY-regulated aminotransferases AraT and BcaT play a major role in the growth of Lactococcus lactis in milk by regulating the intracellular pool of amino acids (2003), Appl. Environ. Microbiol., 69, 3061-3068.
[Whitaker 1982] Whitaker, R.J.; Gaines, C.G.; Jensen, R.A. A multispecific quintet of aromatic aminotransferases that overlap different biochemical pathways in Pseudomonas aeruginosa (1982), J. Biol. Chem., 257, 13550-13556.
[Cho 2006a] Cho, B.K.; Seo, J.H.; Kang, T.J.; Kim, J.; Park, H.Y.; Lee, B.S.; Kim, B.G. Engineering aromatic L-amino acid transaminase for the asymmetric synthesis of constrained analogs of L-phenylalanine (2006), Biotechnol. Bioeng., 94, 842-850.
[Cho 2006b] Cho, B.; Seo, J.; Kim, J.; Lee, C.; Kim, B. Asymmetric synthesis of unnatural L-amino acids using thermophilic aromatic L-amino acid transaminase (2006), Biotechnol. Bioprocess Eng., 11, 299-305.
[Fadnavis 2006] Fadnavis, N.W.; Seo, S.; Seo, J.; Kim, B. Asymmetric synthesis of nonproteinogenic amino acids with L-amino acid transaminase: Synthesis of (2S)-2-amino-4-oxo-4-phenylbutyric and (3E,2S)-2-amino-4-phenylbutenoic acid (2006), Tetrahedron, 17, 2199-2202.
[Sergeeva 2007] Sergeeva, E.; Hirkala, D.L.; Nelson, L.M. Production of indole-3-acetic acid, aromatic amino acid aminotransferase activities and plant growth promotion by Pantoea agglomerans rhizosphere isolates (2007), Plant Soil, 297, 1-13.
[Chen 2009] Chen, H.; Huang, H.; Li, X.; Tong, S.; Niu, L.; Teng, M. Crystallization and preliminary X-ray diffraction analysis of ARO9, an aromatic aminotransferase from Saccharomyces cerevisiae (2009), Protein Pept. Lett., 16, 450-453.
[Andreotti 1995] Andreotti, G.; Cubellis, M.V.; Nitti, G.; Sannia, G.; Mai, X.; Adams, M.W.; Marino, G. An extremely thermostable aromatic aminotransferase from the hyperthermophilic archaeon Pyrococcus furiosus (1995), Biochim. Biophys. Acta, 1247, 90-96.
[Hirata 2012] Hirata, H.; Ohnishi, T.; Ishida, H.; Tomida, K.; Sakai, M.; Hara, M.; Watanabe, N. Functional characterization of aromatic amino acid aminotransferase involved in 2-phenylethanol biosynthesis in isolated rose petal protoplasts (2012), J. Plant Physiol., 169, 444-451.
[Castro-Guerrero 2012] Castro-Guerrero, J.; Romero, A.; Aguilar, J.; Xiqui, M.; Sandoval, J.; Baca, B. The hisC1 gene, encoding aromatic amino acid aminotransferase-1 in Azospirillum brasilense Sp7, expressed in wheat (2012), Plant Soil, 356, 139-150.
[Rzad 2015] Rzad, K.; Gabriel, I. Characterization of two aminotransferases from Candida albicans (2015), Acta Biochim. Pol., 62, 903-912.
[Szkop 2013] Szkop, M.; Bielawski, W. TyrB-2 and phhC genes of Pseudomonas putida encode aromatic amino acid aminotransferase isozymes: Evidence at the protein level (2013), Amino Acids, 45, 351-358.
[Pieck 2015] Pieck, M.; Yuan, Y.; Godfrey, J.; Fisher, C.; Zolj, S.; Vaughan, D.; Thomas, N.; Wu, C.; Ramos, J.; Lee, N.; Normanly, J.; Celenza, J.L. Auxin and tryptophan homeostasis are facilitated by the ISS1/VAS1 aromatic aminotransferase in Arabidopsis (2015), Genetics, 201, 185-199.
[Romagnoli 2015] Romagnoli, G.; Knijnenburg, T.A.; Liti, G.; Louis, E.J.; Pronk, J.T.; Daran, J.M. Deletion of the Saccharomyces cerevisiae ARO8 gene, encoding an aromatic amino acid transaminase, enhances phenylethanol production from glucose (2015), Yeast, 32, 29-45.
[Ura 2001] Ura, H.; Harata, K.; Matsui, I.; Kuramitsu, S. Temperature dependence of the enzyme-substrate recognition mechanism (2001), J. Biochem., 129, 173-178 .
[Cong 2019] Cong, X.; Li, X.; Li, S. Crystal structure of the aromatic-amino-acid aminotransferase from Streptococcus mutans (2019), Acta Crystallogr. Sect. F, 75, 141-146 .
[Andreessen 2017] Andreessen, C.; Gerlt, V.; Steinbuechel, A. Conversion of cysteine to 3-mercaptopyruvic acid by bacterial aminotransferases (2017), Enzyme Microb. Technol., 99, 38-48 .
[Dindo 2018] Dindo, M.; Costanzi, E.; Pieroni, M.; Costantini, C.; Annunziato, G.; Bruno, A.; Keller, N.P.; Romani, L.; Zelante, T.; Cellini, B. Biochemical characterization of Aspergillus fumigatus AroH, a putative aromatic amino acid aminotransferase (2018), Front. Mol. Biosci., 5, 104 .
[Rzad 2018] Rzad, K.; Milewski, S.; Gabriel, I. Versatility of putative aromatic aminotransferases from Candida albicans (2018), Fungal Genet. Biol., 110, 26-37 .